A KEGG module

Required orthologs, block by block
1) beta-lactamase class A KPC (blaKPC, K18768) or beta-lactamase class A GES (blaGES, K18970) or beta-lactamase class A IMI (blaIMI, K19316) or beta-lactamase class A SME (blaSME, K22346) or beta-lactamase class D OXA-51 (blaOXA-51, K18794) or beta-lactamase class D OXA-213 (blaOXA-213, K19318) or beta-lactamase class D OXA-24 (blaOXA-24, K18971) or beta-lactamase class D OXA-23 (blaOXA-23, K18793) or beta-lactamase class D OXA-134 (blaOXA-134, K19319) or beta-lactamase class D OXA-211 (blaOXA-211, K19320) or beta-lactamase class D OXA-214 (blaOXA-214, K19321) or beta-lactamase class D OXA-229 (blaOXA-229, K19322) or beta-lactamase class D OXA-58 (blaOXA-58, K18972) or beta-lactamase class D OXA-62 (blaOXA-62, K19211) or beta-lactamase class D OXA-48 (blaOXA-48, K18976) or beta-lactamase class D OXA-60 (blaOXA-60, K21277) or metallo-beta-lactamase class B IMP (blaIMP, K18782) or metallo-beta-lactamase class B VIM (blaVIM, K18781) or metallo-beta-lactamase class B NDM (blaNDM, K18780) or metallo-beta-lactamase class B GIM (blaGIM, K19099) or metallo-beta-lactamase class B IND (blaIND, K19216)

Logical definition
(K18768,K18970,K19316,K22346,K18794,K19318,K18971,K18793,K19319,K19320,K19321,K19322,K18972,K19211,K18976,K21277,K18782,K18781,K18780,K19099,K19216)

Organisms with the complete set
- 155 genomes: Bacteria 155
- Including Enterobacter cloacae ECNIH2, Enterobacter cloacae ECNIH4, Enterobacter cloacae ECNIH5, Enterobacter hormaechei subsp. xiangfangensis 34399, Enterobacter hormaechei subsp. steigerwaltii, Enterobacter hormaechei subsp. hormaechei

This module is Carbapenem resistance.
KEGG module M00851
Class: Signature modules > Gene set > Drug resistance

Pathways
- beta-Lactam resistance (map01501)
